polyisohexylcyanoacrylate
Mus musculus, Comparative Toxicogenomics Database, MeSH C057532

Interactions in context:
- [Doxorubicin co-treated with polyisohexylcyanoacrylate] results in increased expression of ABCB1 mRNA (PMID 15826724)
- [Doxorubicin co-treated with polyisohexylcyanoacrylate] results in increased expression of ABCB1A mRNA (PMID 15826724)
